Halothane
organism not stated, Comparative Toxicogenomics Database, MeSH D006221

Interactions in context:
- CYP2E1 protein results in increased oxidation of Halothane (PMID 12803597)

Effects on cell and tissue processes:
- Halothane inhibits the reaction [INS protein results in decreased lipid catabolic process], in Adipose Tissue (PMID 998152)
- Halothane results in increased lipid catabolic process (PMID 9026185)
- [Halothane co-treated with alpha-Tocopherol] results in decreased membrane lipid catabolic process (PMID 9026185)
- Methoxsalen inhibits the reaction [Halothane results in increased membrane lipid catabolic process], in Liver, Microsomes (PMID 11506127)
- Deoxyglucose promotes the reaction [Halothane results in decreased regulation of heart rate], in Heart, Cells, Cultured (PMID 1115360)
- Halothane results in decreased regulation of heart rate, in Heart, Cells, Cultured (PMID 1115360)
- Halothane inhibits the reaction [KNG1 protein alternative form promotes the reaction [Cyclic GMP results in increased vasodilation]], in Lung, Blood Vessels (PMID 1328139)
